MNXR106165: Resistance-Nodulation-Cell Division (RND)

Reaction: hydrogencarbonate [side 1] + S-glutathionyl-ethacrynic-acid [side 1] + prostaglandin B2 [side 2] = hydrogencarbonate [side 2] + S-glutathionyl-ethacrynic-acid [side 2] + prostaglandin B2 [side 1]
Mass and charge balanced. Transport between compartments.
Compounds:
- hydrogencarbonate (MNXM1094693; chebi:17544), CHO3, charge -1, SMILES [H]OC(=O)[O-]
- S-glutathionyl-ethacrynic-acid (MNXM162248; biggM:HC02201), C23H27Cl2N3O9S, charge 0, SMILES C=C(CC)C(=O)C1=C(Cl)C(Cl)=C(OCC(=O)SC[C@H](NC(=O)CC[C@H](N)C(=O)O)C(=O)NCC(=O)O)C=C1
- prostaglandin B2 (MNXM727777; chebi:133391), C20H29O4, charge -1, SMILES CCCCC[C@H](O)/C=C/C1=C(C/C=C\CCCC(=O)[O-])C(=O)CC1
EC numbers: 2.A.60.1.5

The same reaction in each source database:
- BiGG r2268 (Resistance-Nodulation-Cell Division (RND)): Bicarbonate [extracellular] + S-glutathionyl-ethacrynic-acid [extracellular] + Prostaglandin-b2 [cytosol] = Bicarbonate [cytosol] + S-glutathionyl-ethacrynic-acid [cytosol] + Prostaglandin-b2 [extracellular]
